# ATP:3-dehydro-D-erythronate 4-phosphotransferase
KEGG reaction R11707
Also called: ATP:3-dehydro-L-threonate 4-phosphotransferase

## Equation
ATP + 3-Dehydro-L-threonate <=> ADP + 3-Dehydro-4-phospho-D-erythronate

## Compounds
- ATP (C00002, C10H16N5O13P3)
- ADP (C00008, C10H15N5O10P2)
- 3-Dehydro-L-threonate (C03064, C4H6O5)
- 3-Dehydro-4-phospho-D-erythronate (C21610, C4H7O8P)

## Substrate-product pairs
- 3-Dehydro-L-threonate / 3-Dehydro-4-phospho-D-erythronate (RC00017)

## Enzymes
- 3-dehydrotetronate 4-kinase (EC 2.7.1.217)

## Orthologs
- 3-dehydrotetronate 4-kinase (otnK, K21948): E. coli ygbK

## Cross-references
- RHEA: 52559
